Organism: Pseudomonas aeruginosa PAO1
Location: Cell inner membrane; Multi-pass membrane protein
General function: Involved in succinate dehydrogenase activity
Specific function: Membrane-anchoring subunit of succinate dehydrogenase (SDH)

Reactions:
Succinic acid + Acceptor <=> Fumaric acid + Reduced acceptor
ETR-Quinones + succinate => ETR-Quinols + fumarate

Metabolites:
FAD; FADH2; Fumaric acid; Hydroquinone; Quinone; Succinic acid; Ubiquinol-1; Ubiquinol-10; Ubiquinol-2; Ubiquinol-3; Ubiquinol-4; Ubiquinol-5; Ubiquinol-6; Ubiquinol-7; Ubiquinol-8; Ubiquinol-9; Ubiquinone-0; Ubiquinone-1; Ubiquinone-10; Ubiquinone-2; Ubiquinone-3; Ubiquinone-4; Ubiquinone-5; Ubiquinone-6; Ubiquinone-7; Ubiquinone-8

Gene Ontology:
Component: cell part; membrane; membrane part; plasma membrane part; plasma membrane succinate dehydrogenase complex
Function: catalytic activity; electron carrier activity; oxidoreductase activity; oxidoreductase activity, acting on the CH-CH group of donors; succinate dehydrogenase activity
Process: acetyl-CoA catabolic process; acetyl-CoA metabolic process; cellular metabolic process; coenzyme metabolic process; cofactor metabolic process; metabolic process; tricarboxylic acid cycle

Protein: Succinate dehydrogenase cytochrome b556 subunit (sdhC, PA1581); also called Cytochrome b-556